Salmonella enterica serotype O:54 O antigen biosynthesis

Organisms with evidence: Bacillus spizizenii str. W23, Staphylococcus aureus, Escherichia coli str. K-12 substr. MG1655, Bacillus subtilis subsp. subtilis str. 168, Escherichia coli
Source: MetaCyc
The source copy stores no step order; order and directions below are inferred from shared metabolites.

Identifier: PWY-8204
Synonyms: group O:54 Salmonella O antigen biosynthesis
Pathway class: O-Antigen Biosynthesis
Expected taxonomic range: Bacteria

Steps:
1. UDP-N-acetyl-α-D-glucosamine <=> UDP-N-acetyl-α-D-mannosamine (EC 5.1.3.14; UDPGLCNACEPIM-RXN)
   enzyme: UDP-N-acetylglucosamine 2-epimerase [Bacillus subtilis], encoded by mnaA (B7ZDM2)
   enzyme: UDP-N-acetyl glucosamine 2-epimerase [Staphylococcus aureus], encoded by mnaA (Q9REV4); inhibited by a tunicamycin
   enzyme: UDP-N-acetylglucosamine 2-epimerase [Escherichia coli], encoded by wecB (b3786); activated by UDP-N-acetyl-α-D-glucosamine; located in cytosol
   enzyme: UDP-N-acetylglucosamine 2-epimerase [Bacillus subtilis], encoded by mnaA (BSU35660); located in cytosol
2. UDP-N-acetyl-α-D-glucosamine + di-trans,octa-cis-undecaprenyl phosphate => N-acetyl-α-D-glucosaminyldiphospho-ditrans,octacis-undecaprenol + UMP (EC 2.7.8.33; GLCNACPTRANS-RXN)
   enzyme: UDP-N-acetylglucosamine—undecaprenyl-phosphate N-acetylglucosaminephosphotransferase [Bacillus subtilis], encoded by tagO (BSU35530); inhibited by a tunicamycin; located in plasma membrane (sensu Gram-positive Bacteria)
   enzyme: UDP-N-acetylglucosamine—undecaprenyl-phosphate N-acetylglucosaminephosphotransferase [Escherichia coli], encoded by rfe (b3784); cofactors: Mg2+; activated by CHAPS; inhibited by a tunicamycin; located in inner membrane (sensu Gram-negative Bacteria), cell wall (sensu Gram-negative Bacteria)
   enzyme: UDP-N-acetylglucosamine—undecaprenyl-phosphate N-acetylglucosaminephosphotransferase [Staphylococcus aureus], encoded by tarO (X5EH87); inhibited by a tunicamycin
   enzyme: undecaprenyl-phosphate N-acetylglucosaminyl 1-phosphate transferase [Bacillus subtilis], encoded by tarO (Q3V4K4); inhibited by a tunicamycin
   enzyme: UDP-N-acetylglucosamine—undecaprenyl-phosphate N-acetylglucosaminephosphotransferase, gene not recorded
   enzyme: UDP-N-acetylglucosamine-undecaprenyl-phosphate N-acetylglucosaminephosphotransferase [Escherichia coli], encoded by wecA
3. UDP-N-acetyl-α-D-mannosamine + N-acetyl-α-D-glucosaminyldiphospho-ditrans,octacis-undecaprenol => ManNAc-GlcNAc-PP-undecaprenol + UDP + H+ (EC 2.4.1.187; TEICHOICSYN2-RXN)
   enzyme: N-acetylglucosaminyldiphosphoundecaprenol N-acetyl-β-D-mannosaminyltransferase [Staphylococcus aureus], encoded by tarA (SAOUHSC_00640)
   enzyme: UDP-N-acetylmannosamine transferase [Bacillus subtilis], encoded by tagA (BSU35750); located in cell wall (sensu Gram-positive Bacteria), extracellular space
   enzyme: N-acetylglucosaminyldiphosphoundecaprenol N-acetyl-β-D-mannosaminyltransferase [Bacillus subtilis], encoded by tarA (BSUW23_17555)
   follows step 1
4. 2 UDP-N-acetyl-α-D-mannosamine + ManNAc-GlcNAc-PP-undecaprenol => beta-D-ManNAc-(1->3)-beta-D-ManNAc-(1->4)-beta-D-ManNAc-(1->4)-alpha-D-GlcNAc-PP-Und + 2 UDP + 2 H+ (EC 2.4.1.-; RXN-22041)
   enzyme: processive beta-3/4-N-acetyl-mannosyltransferase, gene not recorded
   follows step 1
5. 2 UDP-N-acetyl-α-D-mannosamine + beta-D-ManNAc-(1->3)-beta-D-ManNAc-(1->4)-beta-D-ManNAc-(1->4)-alpha-D-GlcNAc-PP-Und => [beta-D-ManNAc-(1->3)-beta-D-ManNAc-(1->4)]nbeta-D-ManNAc-(1->3)-beta-D-ManNAc-(1->4)-beta-D-ManNAc-(1->4)-alpha-D-GlcNAc-PP-Und + 2 UDP + 2 H+ (EC 2.4.1.-; RXN-22042)
   enzyme: processive beta-3/4-N-acetyl-mannosyltransferase, gene not recorded
   follows step 1
6. [beta-D-ManNAc-(1->3)-beta-D-ManNAc-(1->4)]nbeta-D-ManNAc-(1->3)-beta-D-ManNAc-(1->4)-beta-D-ManNAc-(1->4)-alpha-D-GlcNAc-PP-Und => [beta-D-ManNAc-(1->3)-beta-D-ManNAc-(1->4)]nbeta-D-ManNAc-(1->3)-beta-D-ManNAc-(1->4)-beta-D-ManNAc-(1->4)-alpha-D-GlcNAc-PP-Und [out] (TRANS-RXN-437)
   enzyme: Salmonella enterica O:54 antigen flippase, gene not recorded

Genes (8): mnaA, wecB, tagO, rfe, tarO, wecA, tarA, tagA
